A compound

[Properties]
- Formula: C8H10N2O
- Exact mass: 150.0793
- Mol weight: 150.1778

Name of this compound: N-Methylanthranilamide
KEGG compound C17512
Also called: N-Methyl-2-aminobenzamide

[Cross-references]
- PubChem: 96023857
- ChEBI: 193638 81147
- NIKKAJI: J1.374.332K
